Type: chemical
Organism: Homo sapiens

Targets:
- [this chemical] down-regulates the activity of HTR1A by chemical inhibition. PMID 9550290

Regulator: pindolol
Identifier: CHEBI:8214